# inositol transport system permease protein
KEGG ortholog K17209
Symbol: iatP

Pathways:
ABC transporters (map02010)

Functional classification:
KEGG Orthology (KO) > Brite Hierarchies > Protein families: signaling and cellular processes > Transporters
Transporters > ABC transporters, prokaryotic type > Saccharide, polyol, and lipid transporters > Inositol transporter

Cross-references:
COG: COG1172
TC: 3.A.1.2.21

References:
Boutte CC et al. Genetic and computational identification of a conserved bacterial metabolic module. PLoS Genet 4:e1000310 (2008) doi:10.1371/journal.pgen.1000310
Herrou J and Crosson S. myo-inositol and D-ribose ligand discrimination in an ABC periplasmic binding protein. J Bacteriol 195:2379-88 (2013) doi:10.1128/JB.00116-13
